Oxidative Stress Leading to Decreased Lung Function via Decreased FOXJ1
Adverse outcome pathway 425, AOP-Wiki. Short name: ox stress-mediated FOXJ1/cilia/CBF/MCC impairment

Abstract:
This AOP evaluates one of the major processes known to be involved in regulating efficient mucociliary clearance (MCC). MCC is a key aspect of the innate immune defense against airborne pathogens and inhaled chemicals and is governed by the concerted action of its functional components, the cilia and the airway surface liquid (ASL), which is composed of mucus and periciliary layers (Bustamante-Marin and Ostrowski, 2017). In response to various irritants and pathogens mucus is secreted by goblet cells, and cilia sweep mucus upward by coordinated beating motions thus clearing the airways from these substances. The ciliated airway epithelial cells are typically covered by hundreds of motile cilia. Cilia formation is initiated and coordinated by a distinct gene expression program, led by the transcription factor forkhead box J1 (FOXJ1) (Brody et al., 2000; Zhou and Roy, 2015). FOXJ1 appears to be the major factor in multiciliogenesis, whereby its activity is necessary and also sufficient for programming cells to assemble functional motile cilia (Vij et al., 2012). A decrease in the levels or absence of FOXJ1 protein in cells of the respiratory tract therefore inhibits ciliogenesis, preventing physiological mucus clearance and decreasing MCC. MCC dysfunction is linked to airway diseases such as chronic obstructive pulmonary disease (COPD) or asthma, both of which are characterized by decreased lung function and bear a significant risk of increased morbidity and mortality.

Events in order:
1. Molecular initiating event: Increase, Oxidative Stress [molecular level]
2. Key event: FOXJ1 Protein, Decreased [cellular level]
3. Key event: Motile Cilia Number/Length, Decreased [cellular level]
4. Key event: Cilia Beat Frequency, Decreased [cellular level]
5. Key event: Mucociliary Clearance, Decreased [individual level]
6. Adverse outcome: Decrease, Lung function [individual level]

Causal links:
- Increase, Oxidative Stress leads to FOXJ1 Protein, Decreased (adjacent)
- FOXJ1 Protein, Decreased leads to Motile Cilia Number/Length, Decreased (adjacent)
- Motile Cilia Number/Length, Decreased leads to Cilia Beat Frequency, Decreased (adjacent)
- Cilia Beat Frequency, Decreased leads to Mucociliary Clearance, Decreased (adjacent)
- Mucociliary Clearance, Decreased leads to Decrease, Lung function (adjacent)

Prototypical stressors: Cigarette smoke (CAS NOCAS)

Taxa (evidence): human
Life stages: All life stages
Sex: Mixed

Background:
With a surface area of ~100 m2 and ventilated by 10,000 to 20,000 liters of air per day (National Research Council, 1988; Frohlich et al., 2016), the lungs are a major barrier that protect the body from a host of external factors that enter the respiratory system and may cause lung pathologies. Mucociliary clearance (MCC) is a key aspect of the innate immune defense against airborne pathogens and inhaled particles and is governed by the concerted action of its functional components, the cilia and the airway surface liquid (ASL), which comprises mucus and the periciliary layer (Bustamante-Marin and Ostrowski, 2017). In healthy subjects, ≥10 mL airway secretions are continuously produced and transported daily by the mucociliary escalator. Disturbances in any of the processes regulating ASL volume, mucus production, mucus viscoelastic properties, or ciliary function can cause MCC dysfunction and are linked to airway diseases such as chronic obstructive pulmonary disease (COPD) or asthma, both of which bear a significant risk of increased morbidity and mortality. The mechanism by which exposure to inhaled toxicants might lead to mucus hypersecretion and thereby impact pulmonary function has already been mapped in AOP148 on decreased lung function. However, whether an exposure-related decline in lung function is solely related to excessive production of mucus is debatable, particularly in light of the close relationship between mucus, ciliary function, and efficient MCC. To date, no single event has been attributed to MCC impairment, and it is likely that events described in this AOP as well as in AOPs 148, 411 and 424 have to culminate to lead to decreased lung function.

Regulatory relevance (Decrease, Lung function):
Established regulatory guideline studies for inhalation toxicity focus on evident clinical signs of systemic toxicity, including death, or organ-specific toxicity following acute and (sub)chronic exposure respectively. In toxicological and safety pharmacological studies with airborne test items targeting the airways or the lungs as a whole, lung function is a relevant endpoint for the characterization of potential adverse events (OECD, 2018a; Hoymann, 2012). Hence, the AO “decreased lung function” is relevant for regulatory decision-making in the context of (sub)chronic exposure (OECD, 2018b; OECD, 2018c).
Regulatory relevance of the AO “decreased lung function” is evident when looking at the increased risk of diseases in humans following inhalation exposure, and because of its links to other comorbidities and mortality.
To aid diagnosis and monitoring of fibrosis, current recommendations include both the recording of potential environmental and occupational exposures as well as an assessment of lung function (Baumgartner et al., 2000). The latter typically confirms decreased lung function as demonstrated by a loss of lung volume. As the disease progresses, dyspnea and lung function worsen, and the prognosis is directly linked to the decline in FVC (Meltzer and Noble, 2008).
Chronic exposure to cigarette smoke and other combustion-derived particles results in the development of COPD. COPD is diagnosed on the basis of spirometry results as laid out in the ATS/ERS Task Force documents on the standardization of lung function tests and their interpretation (Pellegrino et al., 2005; Culver et al., 2017, Graham et al., 2019). Rapid rates of decline in the lung function parameter FEV1 are linked to higher risk of exacerbations, increased hospitalization and early death (Wise et al., 2006; Celli, 2010). Reduced FEV1 also poses a risk for serious cardiovascular events and mortality associated with cardiovascular disease (Sin et al., 2005; Lee et al., 2015).

Overall assessment:
The experimental evidence to support the biological plausibility of the KERs from MIE to AO is moderate to strong overall for the AOP presented here, while there is a moderate concordance of dose-response relationships. In terms of essentiality, we have rated all of the KEs as either moderate or high.
AOPs such as this one can play a central role in risk assessment strategies for a wide variety of regulatory purposes by providing mechanistic support to an integrated approach to testing and assessment (IATA; (Clippinger et al., 2018)). IATAs are flexible frameworks that can be adapted to best address the regulatory question or purpose at hand. More specifically, this AOP can be applied to the risk assessment of inhaled toxicants, by enabling the development of testing strategies through the assembly of existing information and the generation of new data where they are currently lacking. Targeted approaches to fill data gaps can be developed using new approach methodologies (NAMs) informed by this AOP.

Domain of applicability:
All KE proposed in this AOP occur and are measurable in several species, including frogs, mice, rats, guinea pigs, ferrets, sheep, and humans. The majority of the supporting empirical evidence derives from studies in rodent and human systems, and experimental findings in animals appear to be highly translatable to humans.
Data regarding the applicability of KE to all life-stages from birth to adulthood are available for the MIE (Oxidative Stress), KE2 (FOXJ1 Protein, Decreased), KE3 (Motile Cilia Number/Length, Decreased), KE4 (Cilia Beat Frequency, Decreased), KE5 (Mucociliary Clearance, Decreased), and AO (Decreased Lung Function), and indicate that they apply to all life stages. It is also worth noting here that age-dependent decreases in CBF, MCC, and lung function have been demonstrated in several species (e.g., guinea pigs, mice, and humans) and reflect normal physiological aging processes (Bailey et al., 2014; Grubb et al., 2016; Ho et al., 2001; Joki and Saano, 1997; Paul et al., 2013; Sharma and Goodwin, 2006).
Gender-specific data relevant to the AOP are not as widely available as species-specific data, and to our knowledge, the role of gender has not been systematically evaluated for all KE described here. Considering the essentiality of FOXJ1 for the ciliogenesis program and the impact of ciliary beating on MCC, we consider this AOP applicable to both genders.

Essentiality of the key events:
The definition of essentiality implies that the modulation of upstream KEs impacts the downstream KEs in an expected fashion. If blocked or failing to occur, the KEs in the current AOP will not necessarily stop the progression to subsequent KEs. Due to the complex biology of motile cilia formation and function, ASL homeostasis, mucus properties and MCC, the KEs and AO may be triggered because of alternative pathways or biological redundancies. However, when exacerbated, the KEs promote the
occurrence of downstream events eventually leading to the AO. The causal pathway starting from the exposure to oxidants and leading to decreased lung function involves parallel routes with KEs, each of which is sufficient to cause the downstream KE to occur. Different mechanisms, such as oxidant-induced decreases in ASL height via CFTR function decline (AOP424) or oxidant-induced decreases in cilia number and length as a result of decreased FOXJ1 levels, lead to decreased CBF and decreased MCC. Each of these pathways contributes to the AO, but their relative contributions are difficult to evaluate. Based on the evidence we judge the MIE (Oxidative Stress), KE2 (FOXJ1 Protein, Decreased), KE3 (Motile Cilia Number/Length, Decreased), KE4 (Cilia Beat Frequency, Decreased), and KE5 (Mucociliary Clearance, Decreased) highly essential.

Weight of evidence:
We judge the overall biological plausibility of this AOP as strong. The KER Decreased FOXJ1 protein leading to decreased motile cilia length/number is supported by multiple studies across different species with ample empirical evidence reflecting both dose-response and time concordance. Other KER, such as Oxidative stress leading to
decreased FOXJ1 lack this expanse of empirical evidence, or the evidence does not fully support the causality between the KE (Reduced cilia number/length leading to decreased CBF, Decreased CBF leading to decreased MCC) even though the relationship is logical and plausible.

Quantitative considerations:
Overall, our quantitative understanding of the AOP network is moderate.
There is robust evidence that provides an insight into several KER presented here, and the dose response and temporal relationship between the two KE in question are well described and quantified for different stressors across different test systems (Decreased FOXJ1 protein leading to decreased motile cilia length/number; Decreased motile cilia length/number leading to decreased cilia beating frequency; Decreased cilia beat frequency leading to decreased MCC). In some instances, we are less confident in our quantitative understanding. For example, dose response data as well as data supportive of the KE causality are limited for the KER Decreased MCC leading to decreased lung function.

Potential applications:
Given the individual and public health burden of the consequences of lung function impairment, gaining a greater understanding of the underlying mechanisms is extremely important in the risk assessment of respiratory toxicants. An integrated assessment of substances with the potential to be inhaled, either intentionally or unintentionally, could incorporate inhalation exposure and dosimetry modelling to inform an in vitro approach with appropriate exposure techniques and cell systems to assess KEs in this AOP (EPA’s Office of Chemical Safety and Pollution Prevention, 2019). Standardization and robustness testing of assays against explicit performance criteria using suitable reference materials can greatly increase the level of confidence in their use for KE assessment (Petersen et al., 2021). Much of the empirical evidence that supports the KERs in the qualitative AOP described here was obtained from in vitro studies using well-established methodologies for biological endpoint assessment. Being chemical agnostic, this AOP can be applied to a variety of substances that share the AO. For example, impaired MCC and decreased lung
function have a long-known relationship with smoking, but little is known about the consequences of long-term use of alternative inhaled nicotine delivery products such as electronic cigarettes and heated tobacco products. This AOP can form the basis of an assessment strategy to evaluate the effects of exposure to aerosol from these products based on the KEs identified here.

References:
Antunes, M.B., and Cohen, N.A. (2007). Mucociliary clearance–a critical upper airway host defense mechanism and methods of assessment. Curr. Opin. Allergy Clin. Immunol. 7, 5-10.
Bailey, K.L., Bonasera, S.J., Wilderdyke, M., Hanisch, B.W., Pavlik, J.A., DeVasure, J., et al. (2014). Aging causes a slowing in ciliary beat frequency, mediated by PKCε. Am. J. Physiol. Lung Cell. Mol. Physiol. 306, L584-L589.
Bustamante-Marin, X.M., and Ostrowski, L.E. (2017a). Cilia and Mucociliary Clearance. Cold Spring Harb. Persp. Biol. 9, a028241.
EPA’s Office of Chemical Safety and Pollution Prevention (2019). "FIFRA Scientific Advisory Panel Meeting Minutes and Final Report No. 2019-01 Peer Review on Evaluation of a Proposed Approach to Refine the Inhalation Risk Assessment for Point of Contact Toxicity: A Case Study Using a New Approach Methodology (NAM) December 4 and 6, 2018 FIFRA Scientific Advisory Panel Meeting". U.S. Environmental Protection Agency).
Frohlich, E., Mercuri, A., Wu, S., and Salar-Behzadi, S. (2016). Measurements of Deposition, Lung Surface Area and Lung Fluid for Simulation of Inhaled Compounds. Front. Pharmacol. 7, 181.
Grubb, B.R., Livraghi-Butrico, A., Rogers, T.D., Yin, W., Button, B., and Ostrowski, L.E. (2016). Reduced mucociliary clearance in old mice is associated with a decrease in Muc5b mucin. Am. J. Physiol. Lung Cell. Mol. Physiol. 310, L860-L867.
Ho, J.C., Chan, K.N., Hu, W.H., Lam, W.K., Zheng, L., Tipoe, G.L., et al. (2001). The effect of aging on nasal mucociliary clearance, beat frequency, and ultrastructure of respiratory cilia. Am. J. Respir. Crit. Care Med. 163, 983-988.
Joki, S., and Saano, V. (1997). Influence of ageing on ciliary beat frequency and on ciliary response to leukotriene D4 in guinea-pig tracheal epithelium. Clin. Exp. Pharmacol. Physiol. 24, 166-169.
National Research Council (1988). Air Pollution, the Automobile, and Public Health. Washington, DC: The National Academies Press.
Paul, P., Johnson, P., Ramaswamy, P., Ramadoss, S., Geetha, B., and Subhashini, A. (2013). The effect of ageing on nasal mucociliary clearance in women: a pilot study. ISRN 2013, 598589.
Petersen, E.J., Sharma, M., Clippinger, A.J., Gordon, J., Katz, A., Laux, P., et al. (2021). Use of Cause-and-Effect Analysis to Optimize the Reliability of In Vitro Inhalation Toxicity Measurements Using an Air–Liquid Interface. Chem. Res. Toxicol. 34, 1370–1385.
Sharma, G., and Goodwin, J. (2006). Effect of aging on respiratory system physiology and immunology. Clin. Interv. Aging 1, 253-260.